Regulon: HexR regulon
Species: Shewanella piezotolerans WP3
Database: RegPrecise 3
Biological process: Central carbohydrate metabolism
Effector: 2-keto-3-deoxy-6-phosphogluconate
Regulator family: RpiR
Regulator locus tag: swp_2389
Regulog: HexR - Shewanellaceae
Regulator type: Transcription factor
Regulation mode: repressor (activator)
Size: 31 genes in 17 operons
Method: comparative genomics reconstruction; positions are relative to the first gene's start codon

Regulated operons:
- gapA2. Sites: ATGTAAAAAAATTACCT at -126 (score 4.6); TGGTAATTTTACTACCA at -51 (score 4.6). Genes: gapA2 (swp_2533): glyceraldehyde-3-phosphate dehydrogenase, type I.
- tal-pgi. Sites: TGGTAGCAATATTACCA at -157 (score 4.2); CTGTAATTTTTTTTCAT at -106 (score 4.6). Genes: tal (swp_3741): transaldolase; pgi (swp_3742): Glucose-6-phosphate isomerase (EC 5.3.1.9).
- cdd. Site: ATGTAATAAGCTTACTA at -57 (score 4.3). Genes: cdd (swp_3037): cytidine deaminase.
- nupC. Site: TTGAAATAAAACTTCAA at -125 (score 4.6). Genes: nupC (swp_1227): nucleoside transporter, NupC family.
- deoA-deoB-deoD. Sites: CCGTTATTATGTAACAA at -103 (score 4); ATGTAACAATATTACGG at -95 (score 4.5). Genes: deoA (swp_1230): Thymidine phosphorylase (EC 2.4.2.4); deoB (swp_1231): Phosphopentomutase (EC 5.4.2.7); deoD (swp_1232): Purine nucleoside phosphorylase (EC 2.4.2.1).
- gnd. Site: TAGTAATTTAGTTACCA at -177 (score 4.6). Genes: gnd (swp_3432): 6-phosphogluconate dehydrogenase, decarboxylating (EC 1.1.1.44).
- adhE. Site: TAGTTATTTTATTACAG at -150 (score 4.9). Genes: adhE (swp_2623): Alcohol dehydrogenase (EC 1.1.1.1).
- aceB. Site: AGGTAATTAAATTACGA at -391 (score 4.7). Genes: aceB (swp_1433): Malate synthase (EC 2.3.3.9).
- gcvT-gcvH-gcvP. Sites: GTGTAAATAAATTACAT at -187 (score 4.9); GTCTTATAATATTACAG at -48 (score 4.5). Genes: gcvT (swp_0913): Aminomethyltransferase (glycine cleavage system T protein) (EC 2.1.2.10); gcvH (swp_0914): Glycine cleavage system H protein; gcvP (swp_0915): Glycine dehydrogenase [decarboxylating] (glycine cleavage system P protein) (EC 1.4.4.2).
- zwf-pgl-edd-eda. Sites: TAGTAATTTTATCACGA at -175 (score 4.3); CTGTTGTTATATTACAA at -78 (score 5). Genes: zwf (swp_2390): Glucose-6-phosphate 1-dehydrogenase (EC 1.1.1.49); pgl (swp_2391): 6-phosphogluconolactonase (EC 3.1.1.31), eukaryotic type; edd (swp_2392): Phosphogluconate dehydratase (EC 4.2.1.12); eda (swp_2393): 2-dehydro-3-deoxyphosphogluconate aldolase (EC 4.1.2.14).
- phk. Sites: ATCTAGTTTTACTACAT at -137 (score 4.6); TTGTAATAAAATTACAA at -74 (score 5.8). Genes: phk (swp_3738): Xylulose-5-phosphate phosphoketolase (EC 4.1.2.9).
- nqrA-nqrB-swp_2887-nqrC-nqrD-nqrE-nqrF. Sites: TCGTTGTAAAATTACAT at -178 (score 4.5); TTGTATGTAAGTTACAA at -96 (score 4.4). Genes: nqrA (swp_2889): NADH:ubiquinone oxidoreductase, Na translocating, alpha subunit; nqrB (swp_2888): NADH:ubiquinone oxidoreductase, Na translocating, hydrophobic membrane protein NqrB; swp_2887: hypothetical protein swp_2887; nqrC (swp_2886): NADH:ubiquinone oxidoreductase, Na translocating, gamma subunit; nqrD (swp_2885): NADH:ubiquinone oxidoreductase, Na translocating, hydrophobic membrane protein NqrD; nqrE (swp_2884): NADH:ubiquinone oxidoreductase, Na translocating, hydrophobic membrane protein NqrE; nqrF (swp_2883): NADH:ubiquinone oxidoreductase, Na translocating, beta subunit.
- adhB. Sites: ATGTCGTAAAATTACAG at -165 (score 4.5); TGGTACTTTAATTACCA at -60 (score 4.2). Genes: adhB (swp_1311): alcohol dehydrogenase II.
- hexR. Sites: TTGTAATATAACAACAG at -252 (score 5); TCGTGATAAAATTACTA at -155 (score 4.3); ATATAATAAAACTACAT at -40 (score 4.5). Genes: hexR (swp_2389): Central carbohydrate metabolism transcription regulator HexR, RpiR family.
- ppsA. Site: TAGTAATAAAATTACAA at -150 (score 5.5). Genes: ppsA (swp_1851): Phosphoenolpyruvate synthase (EC 2.7.9.2).
- gapB. Site: ATCTAATTAAATTACAT at -347 (score 5.1). Genes: gapB (swp_2537): NADPH-dependent glyceraldehyde-3-phosphate dehydrogenase (EC 1.2.1.13).
- pykA. Site: TCGTAATTTTACTACAT at -76 (score 4.9). Genes: pykA (swp_2388): Pyruvate kinase (EC 2.7.1.40).
